MNXR165652: methylenetetrahydrofolate reductase (ferredoxin)

Reaction: 2 oxidized [2Fe-2S]-[ferredoxin] + (6S)-5-methyl-5,6,7,8-tetrahydrofolate = 2 reduced [2Fe-2S]-[ferredoxin] + (6R)-5,10-methylene-5,6,7,8-tetrahydrofolate
Not balanced or not checked.
EC numbers: 1.5.7.1 (methylenetetrahydrofolate reductase (ferredoxin))

The same reaction in each source database:
- Rhea 14229: (6S)-5-methyl-5,6,7,8-tetrahydrofolate + 2 oxidized [2Fe-2S]-[ferredoxin] = (6R)-5,10-methylene-5,6,7,8-tetrahydrofolate + 2 reduced [2Fe-2S]-[ferredoxin] + 2 H(+)
